Benzoyl Peroxide
Mus musculus, Comparative Toxicogenomics Database, MeSH D001585

Benzoyl Peroxide results in increased expression of mRNA:
- Egr1, Junb, Odc1, Prl2c2, Prl2c4 (PMID 15920718)
- Gja1, Gjb2 (PMID 8597533)
- Il1a (PMID 7665919)
- Ptgs2 (PMID 8989914)
- Tgfb1 (PMID 8148055)

Benzoyl Peroxide results in increased activity of protein:
- Cat, Sod1 (PMID 9142553)
- Mpo (PMID 10753220)
- Odc1 (PMID 12065085)
- Xdh (PMID 12804013)

Benzoyl Peroxide affects the activity of protein:
- Cat, Sod1 (PMID 8979499)
- Cryz, Xdh (PMID 15248479)

Benzoyl Peroxide results in decreased activity of protein:
- Cryz, G6pdx (PMID 12804013)
- Cat (PMID 10753220)
- Gsr (PMID 12067571)

Benzoyl Peroxide affects the expression of:
- Fos, Jun (PMID 9142553)

Benzoyl Peroxide results in increased expression of:
- Fos, Jun (PMID 8979499)

Benzoyl Peroxide results in decreased expression of mRNA:
- Gjb5 (PMID 8597533)
- Nr3c1 (PMID 21533367)

Benzoyl Peroxide results in increased mutagenesis of gene:
- Hras (PMID 11241758)

Benzoyl Peroxide results in increased expression of protein:
- Il1a (PMID 10753220)

Benzoyl Peroxide results in decreased expression of protein:
- Nr3c1 (PMID 21533367)

Interactions in context:
- 2,5-dihydroxybenzoic acid inhibits the reaction [Benzoyl Peroxide results in decreased activity of CAT protein] (PMID 15454305)
- cycloartenol inhibits the reaction [Benzoyl Peroxide results in decreased activity of CAT protein] (PMID 12804013)
- Iron deficiency inhibits the reaction [Benzoyl Peroxide results in decreased activity of CAT protein] (PMID 12067571)
- Iron-Dextran Complex promotes the reaction [Benzoyl Peroxide results in decreased activity of CAT protein] (PMID 12065085)
- Iron promotes the reaction [Benzoyl Peroxide results in decreased activity of CAT protein] (PMID 12065085, 12504893)
- Isotretinoin inhibits the reaction [Benzoyl Peroxide results in decreased activity of CAT protein] (PMID 15225900)
- Plant Extracts inhibits the reaction [Benzoyl Peroxide results in decreased activity of CAT protein] (PMID 15629248)
- Silymarin inhibits the reaction [Benzoyl Peroxide results in decreased activity of CAT protein] (PMID 10753220)
- 2,5-dihydroxybenzoic acid inhibits the reaction [Benzoyl Peroxide results in decreased activity of CRYZ protein] (PMID 15454305)
- cycloartenol inhibits the reaction [Benzoyl Peroxide results in decreased activity of CRYZ protein] (PMID 12804013)
- Isotretinoin inhibits the reaction [Benzoyl Peroxide results in decreased activity of CRYZ protein] (PMID 15225900)
- lupeol inhibits the reaction [Benzoyl Peroxide affects the activity of CRYZ protein] (PMID 15248479)
- Plant Extracts inhibits the reaction [Benzoyl Peroxide results in decreased activity of CRYZ protein] (PMID 15629248)
- 2,5-dihydroxybenzoic acid inhibits the reaction [Benzoyl Peroxide results in decreased activity of G6PD protein] (PMID 15454305)
- cycloartenol inhibits the reaction [Benzoyl Peroxide results in decreased activity of G6PD protein] (PMID 12804013)
- Isotretinoin inhibits the reaction [Benzoyl Peroxide results in decreased activity of G6PD protein] (PMID 15225900)
- Plant Extracts inhibits the reaction [Benzoyl Peroxide results in decreased activity of G6PD protein] (PMID 15629248)
- [9,10-Dimethyl-1,2-benzanthracene co-treated with Benzoyl Peroxide] affects the expression of GJA1 protein (PMID 7586191)
- [9,10-Dimethyl-1,2-benzanthracene co-treated with Benzoyl Peroxide] results in increased expression of GJA1 mRNA (PMID 7586191)
- [9,10-Dimethyl-1,2-benzanthracene co-treated with Benzoyl Peroxide] affects the expression of GJB2 protein (PMID 7586191)
- 2,5-dihydroxybenzoic acid inhibits the reaction [Benzoyl Peroxide results in decreased activity of GSR protein] (PMID 15454305)
- cycloartenol inhibits the reaction [Benzoyl Peroxide results in decreased activity of GSR protein] (PMID 12804013)
- Iron deficiency inhibits the reaction [Benzoyl Peroxide results in decreased activity of GSR protein] (PMID 12067571)
- Iron promotes the reaction [Benzoyl Peroxide results in decreased activity of GSR protein] (PMID 12504893)
- Isotretinoin inhibits the reaction [Benzoyl Peroxide results in decreased activity of GSR protein] (PMID 15225900)
- Plant Extracts inhibits the reaction [Benzoyl Peroxide results in decreased activity of GSR protein] (PMID 15629248)
- [9,10-Dimethyl-1,2-benzanthracene co-treated with Benzoyl Peroxide] results in increased expression of HRAS mRNA (PMID 3115617)
- [9,10-Dimethyl-1,2-benzanthracene co-treated with Benzoyl Peroxide] results in increased mutagenesis of HRAS gene (PMID 11241758, 3115617)
- IGF1 protein results in increased susceptibility to [9,10-Dimethyl-1,2-benzanthracene co-treated with Benzoyl Peroxide] (PMID 10365914)
- Plant Extracts inhibits the reaction [Benzoyl Peroxide results in increased expression of IL1A mRNA] (PMID 7665919)
- Plant Extracts inhibits the reaction [Benzoyl Peroxide results in increased expression of IL1A protein] (PMID 7665919)
- Silymarin inhibits the reaction [Benzoyl Peroxide results in increased expression of IL1A protein] (PMID 10753220)
- Silymarin inhibits the reaction [Benzoyl Peroxide results in increased activity of MPO protein] (PMID 10753220)
- 2,5-dihydroxybenzoic acid inhibits the reaction [Benzoyl Peroxide results in increased activity of ODC1 protein] (PMID 15454305)
- allyl sulfide inhibits the reaction [Benzoyl Peroxide results in increased activity of ODC1 protein] (PMID 2105358)
- cycloartenol inhibits the reaction [Benzoyl Peroxide results in increased activity of ODC1 protein] (PMID 12804013)
- Iron deficiency inhibits the reaction [Benzoyl Peroxide results in increased activity of ODC1 protein] (PMID 12067571)
- Iron-Dextran Complex promotes the reaction [Benzoyl Peroxide results in increased activity of ODC1 protein] (PMID 12065085)
- Iron promotes the reaction [Benzoyl Peroxide results in increased activity of ODC1 protein] (PMID 12065085, 12504893)
- Isotretinoin inhibits the reaction [Benzoyl Peroxide results in increased activity of ODC1 protein] (PMID 15225900)
- Masoprocol inhibits the reaction [Benzoyl Peroxide results in increased activity of ODC1 protein] (PMID 2105358)
- Plant Extracts inhibits the reaction [Benzoyl Peroxide results in increased activity of ODC1 protein] (PMID 15629248)
- cycloartenol inhibits the reaction [Benzoyl Peroxide results in increased activity of XDH protein] (PMID 12804013)
- Isotretinoin inhibits the reaction [Benzoyl Peroxide results in increased activity of XDH protein] (PMID 15225900)
- lupeol inhibits the reaction [Benzoyl Peroxide affects the activity of XDH protein] (PMID 15248479)
